MNXR129904: cyclomaltodextrin glucanotransferase

Reaction: Oligosaccharide + methanol = methyl alpha-D-glucopyranoside + alpha-cyclodextrin
Not balanced or not checked.
Compounds:
- Oligosaccharide (MNXM727740; sabiorkM:5323), C12H20O11*2, charge 0, SMILES [*]OC1OC(CO)C(OC2OC(CO)C(O[*])C(O)C2O)C(O)C1O
- methanol (MNXM729799; chebi:17790), CH4O, charge 0, SMILES [H]OC([H])([H])[H]
- methyl alpha-D-glucopyranoside (MNXM730507; chebi:320061), C7H14O6, charge 0, SMILES CO[C@H]1O[C@H](CO)[C@@H](O)[C@H](O)[C@H]1O
- alpha-cyclodextrin (MNXM740657; chebi:40585), C36H60O30, charge 0, SMILES OC[C@H]1O[C@@H]2O[C@H]3[C@H](O)[C@@H](O)[C@@H](O[C@H]4[C@H](O)[C@@H](O)[C@@H](O[C@H]5[C@H](O)[C@@H](O)[C@@H](O[C@H]6[C@H](O)[C@@H](O)[C@@H](O[C@H]7[C@H](O)[C@@H](O)[C@@H](O[C@H]1[C@H](O)[C@H]2O)O[C@@H]7CO)O[C@@H]6CO)O[C@@H]5CO)O[C@@H]4CO)O[C@@H]3CO
EC numbers: 2.4.1.19 (cyclomaltodextrin glucanotransferase)

The same reaction in each source database:
- SABIO-RK 10638: alpha-Methyl-D-glucopyranoside + alpha-Cyclodextrin = Methanol + Maltodextrin
